N1a-N1b:*-C5a:C1b-C1b
KEGG reaction class RC00096 (atom-type changes at the reaction centre, the different atoms and the matched atoms)

## Substrate-product pairs
* Glycine / Glutathione
* Glycine / Cys-Gly
* Glycine / Hippurate
* Glycine / Glycocholate
* Glycine / N-Acylglycine
* Glycine / N-Feruloylglycine
* Glycine / Nicotinurate
* Glycine / Glycodeoxycholate
* Glycine / Glycochenodeoxycholate
* Glycine / p-Hydroxyphenylacetylglycine
* Glycine / Phenylacetylglycine
* Glycine / R-S-Cysteinylglycine
* Glycine / Leukotriene D4
* Glycine / Isonicotinylglycine
* Glycine / Ophthalmate
* L-Lysine / L-Homocitrulline
* L-Lysine / N6-Acyl-L-lysine
* L-Lysine / N6-Acetyl-L-lysine
* L-Lysine / N(6)-[(Indol-3-yl)acetyl]-L-lysine
* L-Lysine / Biocytin
* L-Lysine / (2R,3R)-3-Methylornithinyl-N6-lysine
* L-Lysine / epsilon-(gamma-L-Glutamyl)-L-lysine
* L-Ornithine / L-Citrulline
* beta-Alanine / Pantothenate
* beta-Alanine / N-Acetyl-beta-alanine
* beta-Alanine / 3-Ureidopropionate
* beta-Alanine / D-4'-Phosphopantothenate
* beta-Alanine / gamma-L-Glutamyl-L-cysteinyl-beta-alanine
* Putrescine / N-Carbamoylputrescine
* Putrescine / N-Acetylputrescine

## Reactions
* N-(6-Aminohexanoyl)-6-aminohexanoate + H2O <=> 2 6-Aminohexanoate (R00059)
* Acyl-CoA + Glycine <=> CoA + N-Acylglycine (R00395)
* L-Lysine + Acetyl-CoA <=> N6-Acetyl-L-lysine + CoA (R00454)
* N6-Acetyl-L-lysine + H2O <=> Acetate + L-Lysine (R00458)
* ATP + gamma-L-Glutamyl-L-cysteine + Glycine <=> ADP + Orthophosphate + Glutathione (R00497)
* N6-Acyl-L-lysine + H2O <=> Carboxylate + L-Lysine (R00545)
* L-Citrulline + H2O <=> L-Ornithine + CO2 + Ammonia (R00665)
* Cys-Gly + H2O <=> L-Cysteine + Glycine (R00899)
* 3-Ureidopropionate + H2O <=> beta-Alanine + CO2 + Ammonia (R00905)
* N-Acetyl-beta-alanine + H2O <=> Acetate + beta-Alanine (R00909)
* Biocytin + H2O <=> Biotin + L-Lysine (R01077)
* N-Carbamoylputrescine + H2O <=> Putrescine + CO2 + Ammonia (R01152)
* Acetyl-CoA + Putrescine <=> CoA + N-Acetylputrescine (R01154)
* N-Acetylputrescine + H2O <=> Acetate + Putrescine (R01156)
* Carbamoyl phosphate + L-Lysine <=> Orthophosphate + L-Homocitrulline (R01396)
* Carbamoyl phosphate + L-Ornithine <=> Orthophosphate + L-Citrulline (R01398)
* Carbamoyl phosphate + Putrescine <=> Orthophosphate + N-Carbamoylputrescine (R01399)
* Hippurate + H2O <=> Benzoate + Glycine (R01424)
* Benzoylagmatine + H2O <=> Benzoate + Agmatine (R01425)
* p-Coumaroyl-CoA + Agmatine <=> p-Coumaroylagmatine + CoA (R01617)
* Acetyl phosphate + L-Lysine <=> Orthophosphate + N6-Acetyl-L-lysine (R01620)
* (5-L-Glutamyl)-peptide + Taurine <=> Peptide + 5-L-Glutamyl-taurine (R01687)
* Nicotinate + Glycine + ATP <=> Nicotinurate + AMP + Diphosphate (R01723)
* Acetyl-CoA + Kanamycin B <=> CoA + N6'-Acetylkanamycin-B (R01889)
* ATP + Glutathione + Spermidine <=> ADP + Orthophosphate + Glutathionylspermidine (R01917)
* Glutathionylspermidine + H2O <=> Glutathione + Spermidine (R01918)
* Caffeoyl-CoA + Putrescine <=> CoA + N-Caffeoylputrescine (R01944)
* 4-Aminobutanoate + Acetate <=> 4-Acetamidobutanoate + H2O (R01987)
* N-(Long-chain-acyl)ethanolamine + H2O <=> Long-chain carboxylate + Ethanolamine (R02041)
* Histamine + Acetyl-CoA <=> 4-(beta-Acetylaminoethyl)imidazole + CoA (R02152)
* 5-Acetamidopentanoate + H2O <=> Acetate + 5-Aminopentanoate (R02276)
* Feruloyl-CoA + Tyramine <=> CoA + N-Feruloyltyramine (R02385)
* Benzoyl-CoA + Glycine <=> CoA + Hippurate (R02452)
* ATP + (R)-Pantoate + beta-Alanine <=> AMP + Diphosphate + Pantothenate (R02473)
* Pantothenate + H2O <=> (R)-Pantoate + beta-Alanine (R02474)
* ATP + gamma-L-Glutamyl-L-cysteine + beta-Alanine <=> ADP + Orthophosphate + gamma-L-Glutamyl-L-cysteinyl-beta-alanine (R02741)
* Taurocholate + H2O <=> Cholic acid + Taurine (R02797)
* Acetyl-CoA + Serotonin <=> CoA + N-Acetylserotonin (R02911)
* ATP + L-Glutamate + Ethylamine <=> ADP + Orthophosphate + N5-Ethyl-L-glutamine (R02929)
* N5-Ethyl-L-glutamine + H2O <=> L-Glutamate + Ethylamine (R02930)
* Pantetheine + H2O <=> Pantothenate + Cysteamine (R02973)
* ATP + Indole-3-acetate + L-Lysine <=> ADP + Orthophosphate + N(6)-[(Indol-3-yl)acetyl]-L-lysine (R03095)
* Acetyl-CoA + Histone-L-lysine <=> CoA + Histone N6-acetyl-L-lysine (R03552)
* N-Feruloylglycine + H2O <=> Ferulate + Glycine (R03579)
* Choloyl-CoA + Glycine <=> CoA + Glycocholate (R03718)
* Choloyl-CoA + Taurine <=> CoA + Taurocholate (R03720)
* Acetyl-CoA + 2-Arylethylamine <=> CoA + N-Acetyl-2-arylethylamine (R03760)
* ATP + Glutathionylspermidine + Glutathione <=> ADP + Orthophosphate + Trypanothione (R03822)
* Acetyl-CoA + Alkane-alpha,omega-diamine <=> CoA + N-Acetyldiamine (R03910)
* Glutathione + [Glu(-Cys)]n-Gly <=> Glycine + [Glu(-Cys)]n+1-Gly (R03956)
* 3-Aminopropiononitrile + L-Glutamate <=> gamma-Glutamyl-beta-aminopropiononitrile + H2O (R03971)
* Glycochenodeoxycholate + H2O <=> Chenodeoxycholate + Glycine (R03975)
* Taurochenodeoxycholate + H2O <=> Chenodeoxycholate + Taurine (R03977)
* Tetradecanoyl-CoA + N-Terminal-glycyl-[protein] <=> CoA + N-Terminal-N-tetradecanoylglycyl-[protein] (R03992)
* 4-Acetamidobutanoyl-CoA + H2O <=> Acetate + 4-Aminobutanoyl-CoA (R04056)
* 6-Acetamido-2-oxohexanoate + H2O <=> Acetate + 6-Amino-2-oxohexanoate (R04174)
* Acetyl-CoA + [alpha-Tubulin]-L-lysine <=> CoA + [alpha-Tubulin]-N6-acetyl-L-lysine (R04192)
* Oxalyl-CoA + L-2,3-Diaminopropanoate <=> CoA + 3-(Carboxycarbonylamino)-L-alanine (R04211)
* 2-Aminoethylphosphonate <=> Ciliatocholate (R04252)
* Glycodeoxycholate + H2O <=> Deoxycholic acid + Glycine (R04486)
* Taurodeoxycholate + H2O <=> Deoxycholic acid + Taurine (R04487)
* ATP + Biotin + Apo-[acetyl-CoA:carbon-dioxide ligase (ADP-forming)] <=> AMP + Diphosphate + [Acetyl-CoA:carbon-dioxide ligase (ADP-forming)] (R04562)
* ATP + Biotin + Apo-[methylmalonyl-CoA:pyruvate carboxytransferase] <=> AMP + Diphosphate + [Methylmalonyl-CoA:pyruvate carboxytransferase] (R04563)
* ATP + Biotin + Apo-[propionyl-CoA:carbon-dioxide ligase (ADP-forming)] <=> AMP + Diphosphate + [Propionyl-CoA:carbon-dioxide ligase (ADP-forming)] (R04582)
* ATP + Biotin + Apo-[3-methylcrotonoyl-CoA:carbon-dioxide ligase (ADP-forming)] <=> AMP + Diphosphate + [3-Methylcrotonoyl-CoA:carbon-dioxide ligase (ADP-forming)] (R04604)
* UDPMurNAc(oyl-L-Ala-D-gamma-Glu-L-Lys-D-Ala-D-Ala) + L-Alanyl-tRNA <=> UDP-N-acetylmuramoyl-L-alanyl-gamma-D-glutamyl-N6-(L-alanyl)-L-lysyl-D-alanyl-D-alanine + tRNA(Ala) (R04613)
* (R)-3-Ureidoisobutyrate + H2O <=> (R)-3-Amino-2-methylpropanoate + CO2 + Ammonia (R04666)
* 4-Hydroxyphenylacetyl-CoA + Glycine <=> p-Hydroxyphenylacetylglycine + CoA (R04777)
* R-S-Cysteinylglycine + H2O <=> S-Substituted L-cysteine + Glycine (R04951)
* Cobyrinate + 1-Aminopropan-2-ol + 6 Ammonia <=> Cobinamide + 7 H2O (R04975)
* Leukotriene D4 + H2O <=> Leukotriene E4 + Glycine (R05055)
* Biotinyl-5'-AMP + Apo-[carboxylase] <=> AMP + Holo-[carboxylase] (R05145)
* Adenosyl cobyrinate hexaamide + (R)-1-Aminopropan-2-ol <=> Adenosyl cobinamide + H2O (R05226)
* Glycocholate + H2O <=> Cholic acid + Glycine (R05835)
* Phenylacetyl-CoA + Glycine <=> Phenylacetylglycine + CoA (R05841)
* Adenosyl cobyrinate hexaamide + D-1-Aminopropan-2-ol O-phosphate + ATP <=> Adenosyl cobinamide phosphate + ADP + Orthophosphate (R06529)
* L-2,4-Diaminobutanoate + Acetyl-CoA <=> N(gamma)-Acetyldiaminobutyrate + CoA (R06978)
* Carbamoyl phosphate + N-Acetylornithine <=> Orthophosphate + N-Acetyl-L-citrulline (R07245)
* N8-Acetylspermidine + H2O <=> Acetate + Spermidine (R07300)
* N-(2-Phenylethyl)-acetamide + H2O <=> Phenethylamine + Acetate (R07301)

## Pathways
* Primary bile acid biosynthesis (rn00120)
* Arginine biosynthesis (rn00220)
* Pyrimidine metabolism (rn00240)
* Glycine, serine and threonine metabolism (rn00260)
* Lysine biosynthesis (rn00300)
* Lysine degradation (rn00310)
* Arginine and proline metabolism (rn00330)
* Carbapenem biosynthesis (rn00332)
* Histidine metabolism (rn00340)
* Tryptophan metabolism (rn00380)
* beta-Alanine metabolism (rn00410)
* Taurine and hypotaurine metabolism (rn00430)
* Phosphonate and phosphinate metabolism (rn00440)
* Cyanoamino acid metabolism (rn00460)
* Glutathione metabolism (rn00480)
* Neomycin, kanamycin and gentamicin biosynthesis (rn00524)
* Peptidoglycan biosynthesis (rn00550)
* Methane metabolism (rn00680)
* Pantothenate and CoA biosynthesis (rn00770)
* Biotin metabolism (rn00780)
* Porphyrin metabolism (rn00860)
* Caprolactam degradation (rn00930)
* Biosynthesis of various siderophores (rn00975)
* Drug metabolism - other enzymes (rn00983)
* Biosynthesis of various alkaloids (rn00996)
* Biosynthesis of various antibiotics (rn00998)
* Biosynthesis of various plant secondary metabolites (rn00999)
* Metabolic pathways (rn01100)
* Biosynthesis of secondary metabolites (rn01110)
* Microbial metabolism in diverse environments (rn01120)
* Biosynthesis of amino acids (rn01230)
* Biosynthesis of cofactors (rn01240)

## Orthologs
* ornithine carbamoyltransferase [EC:2.1.3.3] (K00611)
* glycine N-acyltransferase / glycine N-benzoyltransferase [EC:2.3.1.13 2.3.1.71] (K00628)
* diamine N-acetyltransferase [EC:2.3.1.57] (K00657)
* bile acid-CoA:amino acid N-acyltransferase [EC:2.3.1.65 3.1.2.27 3.1.2.2] (K00659)
* arylalkylamine N-acetyltransferase [EC:2.3.1.87] (K00669)
* gamma-glutamyltranspeptidase / glutathione hydrolase [EC:2.3.2.2 3.4.19.13] (K00681)
* leucyl aminopeptidase [EC:3.4.11.1] (K01255)
* aminopeptidase N [EC:3.4.11.2] (K01256)
* dipeptidase D [EC:3.4.13.-] (K01270)
* beta-ureidopropionase [EC:3.5.1.6] (K01431)
* biotinidase [EC:3.5.1.12] (K01435)
* choloylglycine hydrolase [EC:3.5.1.24] (K01442)
* hippurate hydrolase [EC:3.5.1.32] (K01451)
* 6-aminohexanoate-oligomer exohydrolase [EC:3.5.1.46] (K01453)
* glutathionylspermidine amidase/synthetase [EC:3.5.1.78 6.3.1.8] (K01460)
* trypanothione synthetase/amidase [EC:6.3.1.9 3.5.1.-] (K01833)
* glutathionylspermidine synthase [EC:6.3.1.8] (K01917)
* pantoate--beta-alanine ligase [EC:6.3.2.1] (K01918)
* glutathione synthase [EC:6.3.2.3] (K01920)
* biotin---protein ligase [EC:6.3.4.9 6.3.4.10 6.3.4.11 6.3.4.15] (K01942)
* biotin---[acetyl-CoA-carboxylase] ligase / type III pantothenate kinase [EC:6.3.4.15 2.7.1.33] (K01947)
* cobalamin biosynthesis protein CobC (K02225)
* adenosylcobinamide-phosphate synthase [EC:6.3.1.10] (K02227)
* BirA family transcriptional regulator, biotin operon repressor / biotin---[acetyl-CoA-carboxylase] ligase [EC:6.3.4.15] (K03524)
* serine/alanine adding enzyme [EC:2.3.2.10] (K05363)
* beta-ureidopropionase / N-carbamoyl-L-amino-acid hydrolase [EC:3.5.1.6 3.5.1.87] (K06016)
* L-2,4-diaminobutyric acid acetyltransferase [EC:2.3.1.178] (K06718)
* tyramine---L-glutamate ligase [EC:6.3.4.24] (K06914)
* PepB aminopeptidase [EC:3.4.11.23] (K07751)
* pantetheine hydrolase [EC:3.5.1.92] (K08069)
* adenosylcobinamide hydrolase [EC:3.5.1.90] (K08260)
* N-acetylornithine carbamoyltransferase [EC:2.1.3.9] (K09065)
* gamma-glutamylputrescine synthase [EC:6.3.1.11] (K09470)
* gamma-glutamyl-gamma-aminobutyrate hydrolase [EC:3.5.1.94] (K09473)
* 4-phosphopantoate---beta-alanine ligase [EC:6.3.2.36] (K09722)
* (aminoalkyl)phosphonate N-acetyltransferase / [protein]-L-lysine N-acetyltransferase [EC:2.3.1.280 2.3.1.338] (K09994)
* NAD-dependent protein deacetylase SIR2 [EC:2.3.1.286] (K11121)
* aminopeptidase N [EC:3.4.11.2] (K11140)
* cytosol aminopeptidase [EC:3.4.11.1 3.4.11.5] (K11142)
* NAD-dependent protein deacetylase sirtuin 1 [EC:2.3.1.286] (K11411)
* NAD-dependent protein deacetylase sirtuin 2 [EC:2.3.1.286] (K11412)
* NAD-dependent protein deacetylase sirtuin 3 [EC:2.3.1.286] (K11413)
* NAD-dependent protein deacetylase/lipoamidase sirtuin 4 [EC:2.3.1.286 2.3.1.313] (K11414)
* NAD-dependent protein deacetylase sirtuin 5 [EC:2.3.1.286] (K11415)
* NAD-dependent protein deacetylase sirtuin 6 [EC:2.3.1.286] (K11416)
* NAD-dependent protein deacetylase sirtuin 7 [EC:2.3.1.286] (K11417)
* peptidoglycan pentaglycine glycine transferase (the first glycine) [EC:2.3.2.16] (K11693)
* peptidoglycan pentaglycine glycine transferase (the second and third glycine) [EC:2.3.2.17] (K11694)
* peptidoglycan pentaglycine glycine transferase (the fourth and fifth glycine) [EC:2.3.2.18] (K11695)
* N-carbamoylputrescine amidase [EC:3.5.1.53] (K12251)
* NAD-dependent protein deacetylase/lipoamidase [EC:2.3.1.286 2.3.1.313] (K12410)
* N-succinyl-L-ornithine transcarbamylase [EC:2.1.3.11] (K13043)
* [BtrI acyl-carrier protein]--L-glutamate ligase [EC:6.2.1.39] (K13559)
* gamma-L-glutamyl-butirosin B gamma-L-glutamyl cyclotransferase [EC:4.3.2.6] (K13564)
* proteasome accessory factor A [EC:6.3.1.19] (K13571)
* pantoate ligase / CMP/dCMP kinase [EC:6.3.2.1 2.7.4.25] (K13799)
* agmatine coumaroyltransferase [EC:2.3.1.64 2.3.1.-] (K14329)
* Cys-Gly metallodipeptidase DUG1 [EC:3.4.13.-] (K15428)
* glycine N-phenylacetyltransferase [EC:2.3.1.192] (K15517)
* 3-methylornithine--L-lysine ligase [EC:6.3.2.59] (K16181)
* N-acetyltransferase [EC:2.3.1.-] (K18566)
* putative pantetheine hydrolase [EC:3.5.1.-] (K18572)
* gamma-glutamyltranspeptidase / glutathione hydrolase / leukotriene-C4 hydrolase [EC:2.3.2.2 3.4.19.13 3.4.19.14] (K18592)
* acetyl-CoA:lysine N6-acetyltransferase [EC:2.3.1.306] (K18854)
* glutathione synthase [EC:6.3.2.3] (K21456)
* beta-lysine N6-acetyltransferase [EC:2.3.1.264] (K21935)
* fumarate---(S)-2,3-diaminopropanoate ligase [EC:6.3.2.46] (K22113)
* aralkylamine N-acetyltransferase [EC:2.3.1.87] (K22450)
* L-2,3-diaminopropanoate---citrate ligase [EC:6.3.2.54] (K23372)
* D-ornithine---citrate ligase [EC:6.3.2.58] (K23446)
* capsaicin synthase [EC:2.3.2.35] (K24277)
* glutamate---cysteine ligase / glutathione synthase [EC:6.3.2.2 6.3.2.3] (K28983)
